Candidate Homo sapiens genes, from OCR of the figure and alias matching: LRP6, LEPR, GSK3B, AXIN2
Candidate Mus musculus genes, from OCR of the figure and alias matching: Lrp6, Lepr, Axin2, Dkk1

Caption: Model of Wnt signalling in energy balance regulation. (a) Leptin activates lipoprotein receptor‐related protein (LRP)‐6, which results in inactivation of glycogen synthase kinase 3β (GSK3β). This might trigger a positive‐feedback loop in which the phosphorylation by GSK3β on inhibitory phosphorylation sites of insulin receptor substrate 1 (IRS‐1) is reduced. The modification of IRS‐1 might result in an activation of the IRS‐phosphoinositide 3‐kinase (PI3K) pathway by insulin increasing phospho‐AKT. Phospho‐AKT then might enhance this mechanism through inactivation of GSK3β. (b) By contrast, in genetically obese leptin‐deficient mice, there is no inactivation of LRP‐6 by leptin. Therefore, increased GSK‐3β activity inhibits IRS‐1 through phosphorylation of inhibitory sites. This inhibition can potentially lead to hypothalamic insulin resistance and subsequently to the development of type‐2 diabetes. Axin‐2, Axin inhibition protein 2; DKK1, Dickkopf 1; LepR, leptin receptor; IR, insulin receptor; JAK, Janus kinase. Reprinted with permission .
Paper: Hypothalamic Wnt Signalling and its Role in Energy Balance Regulation. G. Helfer, et al. J Neuroendocrinol. 2016 Mar;28(3):n/a-n/a. PMC4797366, F3
Pathway figure: Wnt signalling in energy balance regulation
